A compound

## Properties
Formula: C8H10O2
Exact mass: 138.0681
Mol weight: 138.16

## Reactions
cis-1,2-Dihydro-3-ethylcatechol + NAD+ <=> this compound + NADH + H+ (R05313, EC 1.3.1.66)
this compound + Oxygen <=> 2-Hydroxy-6-oxo-octa-2,4-dienoate + H+ (R05416, EC 1.13.11.-)

## Pathways
Ethylbenzene degradation (map00642)
Metabolic pathways (map01100)
Microbial metabolism in diverse environments (map01120)
Degradation of aromatic compounds (map01220)

Name of this compound: 3-Ethylcatechol
KEGG compound C06728
Also called: 2,3-Dihydroxyethylbenzene; 3-Ethyl-benzene-1,2-diol

## Cross-references
CAS: 933-99-3
PubChem: 8950
NIKKAJI: J801.879K
